PTAFR, platelet-activating factor receptor (Homo sapiens)

Lipid-related gene in the LIPID MAPS Proteome Database (LMP000448). Gene ID 5724. UniProt P25105.

Synonyms: PAFR
Map Location: 1p35-p34.3
Summary: This gene encodes a seven-transmembrane G-protein-coupled receptor for platelet-activating factor (PAF) that localizes to lipid rafts and/or caveolae in the cell membrane. PAF (1-0-alkyl-2-acetyl-sn-glycero-3-phosphorylcholine) is a phospholipid that plays a significant role in oncogenic transformation, tumor growth, angiogenesis, metastasis, and pro-inflammatory processes. Binding of PAF to the PAF-receptor (PAFR) stimulates numerous signal transduction pathways including phospholipase C, D, A2, mitogen-activated protein kinases (MAPKs), and the phosphatidylinositol-calcium second messenger system. Following PAFR activation, cells become rapidly desensitized and this refractory state is dependent on PAFR phosphorylation, internalization, and down-regulation. Alternative splicing results in multiple transcript variants. [provided by RefSeq, Aug 2011]
Function: Receptor for platelet activating factor, a chemotactic phospholipid mediator that possesses potent inflammatory, smooth- muscle contractile and hypotensive activity. Seems to mediate its action via a G protein that activates a phosphatidylinositol- calcium second messenger system. {ECO
Induction: By CSF2/GM-CSF, IL5/interleukin-5 and n-butyrate.
Similarity: Belongs to the G-protein coupled receptor 1 family.
Subcellular Location: Cell membrane ; Multi-pass membrane protein .
Subunit: Interacts with ARRB1.
Tissue Specificity: Expressed in the placenta, lung, left and right heart ventricles, heart atrium, leukocytes and differentiated HL-60 granulocytes. {ECO
KEGG pathways: Calcium signaling pathway; Staphylococcus aureus infection
Reactome pathways: Cytokine Signaling in Immune system
GO function: G-protein coupled receptor activity (TAS); lipopolysaccharide binding (IEA); lipopolysaccharide receptor activity (IEA); phospholipid binding (IDA); platelet activating factor receptor activity (IDA)
GO process: chemotaxis (TAS); cytokine-mediated signaling pathway (TAS); cytokine production (IEA); G-protein coupled receptor signaling pathway (IMP); immune response (TAS); inflammatory response (TAS); inositol trisphosphate biosynthetic process (IEA); interferon-gamma-mediated signaling pathway (TAS); phosphatidylinositol-mediated signaling (IDA)
GO component: integral component of membrane (NAS); integral component of plasma membrane (TAS); membrane (IDA); plasma membrane (TAS)
Domains: G protein-coupled receptor, rhodopsin-like; GPCR, rhodopsin-like, 7TM; Platelet-activating factor receptor